IQCA1L (Homo sapiens): relations recorded in Comparative Toxicogenomics Database

IQCA1L is affected by aristolochic acid A [PMID 33212167].